Atp8b3 (MGI:MGI:1914581)
GO-CAM causal activity model. Organism: Mus musculus.

Annotated activities:
- Atp8b3 acts causally upstream of or within binding of sperm to zona pellucida [PMID 14975727]
- Atp8b3 acts causally upstream of or within phospholipid translocation (occurs in spermatid) [PMID 14975727]
Other statements:
- Atp8b3 (located in acrosomal vesicle (part of spermatid)) [PMID 14975727]
- Atp8b3 (located in membrane (part of spermatid)) [PMID 14975727]